# The Lysine Exporter (LysO) Family (TC 2.A.124)

Transporter Classification Database family. Class 2: Electrochemical Potential-driven Transporters; subclass 2.A: Porters (uniporters, symporters, antiporters). 8 transport systems.

2.A.124.1.1  The lysine exporter, LysO of 299 aas and 9 putative TMSs (Pathania and Sardesai 2015). Also exports the toxic lysine antimetabolite, thialysine. Topological analyses of LysO revealed a critical role for a conserved pair of intramembrane solvent-exposed acidic residues (Dubey et al. 2021).
Example: LysO of E. coli [Proteobacteria]
Protein: lysO (P75826) - Lysine exporter LysO - Escherichia coli (strain K12) - 9 TMS - Cell membrane / Multi-pass membrane protein

2.A.124.1.2  Uncharacterized protein of 306 aas and 9 TMSs.
Example: UP of Bacteroides coprophilus [Bacteroidetes]
Protein: S0F499 - Uncharacterized protein - Bacteroides coprophilus DSM 18228 = JCM 13818 - 8 TMS

2.A.124.1.3  Uncharacterized protein of 307 aas and 9 TMSs.
Example: UP of Halanaerobium hydrogeniformans (Halanaerobium sp. (strain sapolanicus)) [Firmicutes]
Protein: E4RK11 - Uncharacterized protein - Halanaerobium hydrogeniformans - 9 TMS

2.A.124.1.4  Uncharacterized protein of 206 aas and 7 TMSs. Belongs to the CDD Asp-Al_Ex (asp/ala exchanger) family (TC#2.A.81)
Example: UP of Bacteroides fragilis [Bacteroidetes]
Protein: Q64U72 - Putative surface protein - Bacteroides fragilis (strain YCH46) - 7 TMS

2.A.124.1.5  Uncharacterized protein of 297 aas and 8 TMSs.
Example: UP of Pyrobaculum aerophilum [Crenarchaea]
Protein: Q8ZX41 - Uncharacterized protein - Pyrobaculum aerophilum (strain ATCC 51768 / IM2 / DSM 7523 / JCM 9630 / NBRC 100827) - 8 TMS

2.A.124.1.6  Uncharacterized protein of 198 aas and 6 TMSs.
Example: UP of Fervidicoccus fontis [Crenarchaea]
Protein: H9ZZJ9 - Uncharacterized protein - Fervidicoccus fontis (strain DSM 19380 / VKM B-2539 / Kam940) - 5 TMS

2.A.124.1.7  Uncharacterized protein of 299 aas and 9 TMSs
Example: UP of Sulfolobus islandicus [Euryarchaea]
Protein: C3MTK1 - Uncharacterized protein - Sulfolobus islandicus (strain M.14.25 / Kamchatka #1) - 9 TMS

2.A.124.1.8  Lysine-specific transporter, LysT of 302 aas and 8 TMSs (Jorth and Whiteley 2010).
Example: LysT of Aggregatibacter actinomycetemcomitans
Substrates: lysine
Protein: X2JQJ2 - Uncharacterized protein - Aggregatibacter actinomycetemcomitans HK1651 - 8 TMS